pou4f3 (ZFIN:ZDB-GENE-990415-24)
GO-CAM causal activity model. Organism: Danio rerio.

Annotated activities:
- pou4f3 acts causally upstream of or within brain development [PMID 15042710]